tyrphostin A23
organism not stated, Comparative Toxicogenomics Database, MeSH C060641

Effects on cell and tissue processes:
- tyrphostin A23 affects negative regulation of epidermal growth factor-activated receptor activity (PMID 24262764)
